The Die2/ALG10 Glycosyl Transferase (Die2/ALG10) Family (TC 9.B.231)

Transporter Classification Database family. Class 9: Incompletely Characterized Transport Systems; subclass 9.B: Putative transport proteins.

The Die2/ALG10 Glycosyl Transferase (Die2/ALG10) Family The biosynthesis of the lipid-linked oligosaccharide substrate for N-linked protein glycosylation follows a highly conserved pathway at the membrane of the endoplasmic reticulum in eukaryotes. Based on the synthetic growth defect in combination with a reduced oligosaccharyltransferase activity (wbp1), Burda and Aebi 1998 identified alg10 mutant strains which accumulate lipid-linked Glc2Man9GlcNAc2. They cloned the corresponding wild-type gene and showed that Alg10p is a dolichyl-phosphoglucose-dependent glucosyltransferase which adds the terminal alpha-1,2 glucose to the lipid-linked Glc2Man9GlcNAc2 oligosaccharide. Hypoglycosylation of secreted proteins in alg10 deletion strains demonstrated that the terminal alpha-1,2-linked glucose residue is a key element in substrate recognition by the oligosaccharyltransferase. This ensures that completely assembled oligosaccharide is transferred to protein (Burda and Aebi 1998).